Relations between molecules in a Homo sapiens pathway from NCI Pathway Interaction Database (part 1 of 3).
Pathway Commons derived these pairs by rule from the database's reactions. Any PMIDs belong to those reactions, and may not test the pair.

- Ca ++ affects RHOA [PMID 9029085, 9182672, 9600933, 10779358, 10980705, 11443056 and 17 more].
- sphingosine 1-phosphate affects RAC1 [PMID 7627555, 9808620, 9854026, 9860979, 10640397, 10727406 and 50 more].
- AKT1 changes the state of RAC1 [PMID 7627555, 9808620, 9860979, 10617634, 10727406, 11257116 and 45 more].
- ARAP3 changes the state of ARF6 [PMID 9417041, 10480924, 11226253, 11532961, 12447393, 12920129 and 6 more]; RHOA [PMID 7479768, 7673236, 8021274, 8537347, 8649427, 9029085 and 88 more].
- Each of ARF6, RAP1A changes the state of RHOA [PMID 9029085, 9600933, 10779358, 11443056, 11777936, 11779461 and 12 more].
- Each of BLK, FGR changes the state of ARFGAP1 [PMID 1708307, 8125934, 8316840, 8903320, 9115251, 9388229 and 14 more]; CALM1, CALM2, CALM3 [PMID 1708307, 8125934, 8316840, 8903320, 9115251, 9398617 and 16 more]; CHN2 [PMID 1708307, 8125934, 8316840, 8903320, 9115251, 9398617 and 14 more]; HRAS [PMID 1379346, 1708307, 7637786, 7684828, 7828890, 8125934 and 44 more]; KRAS [PMID 1708307, 8125934, 8316840, 8903320, 9115251, 9398617 and 16 more]; NFATC2 [PMID 1708307, 8125934, 8316840, 8903320, 9115251, 9398617 and 14 more]; NRAS [PMID 1379346, 1708307, 8125934, 8316840, 8903320, 9115251 and 24 more]; PRKCA [PMID 1708307, 8125934, 8316840, 8319594, 8486706, 8903320 and 22 more]; PRKCB, PRKCG [PMID 1708307, 8125934, 8316840, 8319594, 8903320, 9115251 and 16 more]; PRKCD [PMID 1708307, 7935392, 8125934, 8316840, 8319594, 8903320 and 21 more]; PRKCE [PMID 1708307, 7737351, 8125934, 8316840, 8319594, 8486706 and 20 more]; PRKCH [PMID 1708307, 8125934, 8316840, 8319594, 8903320, 9115251 and 14 more]; PRKCQ [PMID 1708307, 3919143, 8125934, 8316840, 8319594, 8903320 and 20 more]; PRRT2 [PMID 1708307, 8125934, 8316840, 8903320, 9115251, 9398617 and 15 more]; RASGRP1 [PMID 1708307, 8125934, 8316840, 8903320, 9115251, 9398617 and 15 more]; RASGRP2 [PMID 1708307, 8125934, 8316840, 8903320, 9115251, 9398617 and 15 more]; RRAS [PMID 1708307, 8125934, 8316840, 8903320, 9115251, 9228027 and 22 more]; TRPC3 [PMID 1708307, 8125934, 8316840, 8903320, 9115251, 9398617 and 14 more].
- BLNK changes the state of ARFGAP1 [PMID 1319997, 1708307, 2558572, 3144974, 8125934, 8316840 and 21 more]; CALM1, CALM2, CALM3 [PMID 1319997, 1708307, 2558572, 3144974, 8125934, 8316840 and 23 more]; CHN2 [PMID 1319997, 1708307, 2558572, 3144974, 8125934, 8316840 and 21 more]; HRAS [PMID 1319997, 1379346, 1708307, 2558572, 3144974, 7637786 and 51 more]; KRAS [PMID 1319997, 1708307, 2558572, 3144974, 8125934, 8316840 and 23 more]; NFATC2 [PMID 1319997, 1708307, 2558572, 3144974, 8125934, 8316840 and 21 more]; NRAS [PMID 1319997, 1379346, 1708307, 2558572, 3144974, 8125934 and 31 more]; PRKCA [PMID 1319997, 1374290, 1376928, 1599430, 1705565, 1708307 and 48 more]; PRKCB [PMID 1319997, 1374290, 1376928, 1599430, 1705565, 1708307 and 39 more]; PRKCD [PMID 1319997, 1374290, 1376928, 1599430, 1705565, 1708307 and 38 more]; PRKCE [PMID 1319997, 1374290, 1376928, 1599430, 1705565, 1708307 and 38 more]; PRKCG [PMID 1319997, 1374290, 1376928, 1599430, 1705565, 1708307 and 35 more]; PRKCH [PMID 1319997, 1374290, 1376928, 1599430, 1705565, 1708307 and 32 more]; PRKCQ [PMID 1319997, 1374290, 1376928, 1599430, 1705565, 1708307 and 38 more]; PRRT2 [PMID 1319997, 1708307, 2558572, 3144974, 8125934, 8316840 and 22 more]; RASGRP1 [PMID 1319997, 1374290, 1376928, 1599430, 1705565, 1708307 and 40 more]; RASGRP2 [PMID 1319997, 1374290, 1376928, 1599430, 1705565, 1708307 and 34 more]; RRAS [PMID 1319997, 1708307, 2558572, 3144974, 8125934, 8316840 and 29 more]; TRPC3 [PMID 1319997, 1374290, 1376928, 1599430, 1705565, 1708307 and 36 more].
- BTK changes the state of ARFGAP1 [PMID 1319997, 1708307, 2558572, 3144974, 8125934, 8316840 and 21 more]; CALM1, CALM2, CALM3 [PMID 1319997, 1708307, 2558572, 3144974, 8125934, 8316840 and 23 more]; CHN2 [PMID 1319997, 1708307, 2558572, 3144974, 8125934, 8316840 and 21 more]; HRAS [PMID 1319997, 1379346, 1708307, 2558572, 3144974, 7637786 and 51 more]; KRAS [PMID 1319997, 1708307, 2558572, 3144974, 8125934, 8316840 and 23 more]; NFATC2 [PMID 1319997, 1708307, 2558572, 3144974, 8125934, 8316840 and 21 more]; NRAS [PMID 1319997, 1379346, 1708307, 2558572, 3144974, 8125934 and 31 more]; PRKCA [PMID 1319997, 1374290, 1376928, 1599430, 1705565, 1708307 and 54 more]; PRKCB [PMID 1319997, 1374290, 1376928, 1599430, 1705565, 1708307 and 45 more]; PRKCD [PMID 1319997, 1374290, 1376928, 1599430, 1705565, 1708307 and 54 more]; PRKCE [PMID 1319997, 1374290, 1376928, 1599430, 1705565, 1708307 and 45 more]; PRKCG [PMID 1319997, 1374290, 1376928, 1599430, 1705565, 1708307 and 35 more]; PRKCH [PMID 1319997, 1374290, 1376928, 1599430, 1705565, 1708307 and 32 more]; PRKCQ [PMID 1319997, 1374290, 1376928, 1599430, 1705565, 1708307 and 47 more]; PRRT2 [PMID 1319997, 1708307, 2558572, 3144974, 8125934, 8316840 and 22 more]; RASGRP1 [PMID 1319997, 1374290, 1376928, 1599430, 1705565, 1708307 and 48 more]; RASGRP2 [PMID 1319997, 1374290, 1376928, 1599430, 1705565, 1708307 and 42 more]; RRAS [PMID 1319997, 1708307, 2558572, 3144974, 8125934, 8316840 and 29 more]; TRPC3 [PMID 1319997, 1374290, 1376928, 1599430, 1705565, 1708307 and 43 more].
- CBL changes the state of ARFGAP1 [PMID 1708307, 8125934, 8316840, 8903320, 9115251, 9388229 and 14 more]; CALM1, CALM2, CALM3 [PMID 1708307, 8125934, 8316840, 8903320, 9115251, 9398617 and 16 more]; CHN2 [PMID 1708307, 8125934, 8316840, 8903320, 9115251, 9398617 and 14 more]; HRAS [PMID 1379346, 1708307, 7637786, 7684828, 7828890, 8125934 and 44 more]; KRAS [PMID 1708307, 8125934, 8316840, 8903320, 9115251, 9398617 and 16 more]; NFATC2 [PMID 1708307, 8125934, 8316840, 8903320, 9115251, 9398617 and 14 more]; NRAS [PMID 1379346, 1708307, 8125934, 8316840, 8903320, 9115251 and 24 more]; PRKCA [PMID 1334462, 1708307, 2196173, 8125934, 8316840, 8319594 and 26 more]; PRKCB [PMID 1334462, 1708307, 2196173, 8125934, 8316840, 8319594 and 20 more]; PRKCD [PMID 1334462, 1708307, 2196173, 7499357, 7935392, 8125934 and 34 more]; PRKCE [PMID 1334462, 1708307, 2196173, 7737351, 8125934, 8316840 and 25 more]; PRKCG [PMID 1708307, 8125934, 8316840, 8319594, 8903320, 9115251 and 16 more]; PRKCH [PMID 1708307, 8125934, 8316840, 8319594, 8903320, 9115251 and 14 more]; PRKCQ [PMID 1334462, 1708307, 2196173, 3919143, 8125934, 8316840 and 27 more]; PRRT2 [PMID 1708307, 8125934, 8316840, 8903320, 9115251, 9398617 and 15 more]; RASGRP1 [PMID 1334462, 1708307, 2196173, 8125934, 8316840, 8903320 and 21 more]; RASGRP2 [PMID 1334462, 1708307, 2196173, 8125934, 8316840, 8903320 and 21 more]; RRAS [PMID 1708307, 8125934, 8316840, 8903320, 9115251, 9228027 and 22 more]; TRPC3 [PMID 1334462, 1708307, 2196173, 8125934, 8316840, 8903320 and 19 more].
- CYTH1 changes the state of ARF1 [PMID 7961749, 8144664, 8945478, 9268368, 9442017, 10212200 and 3 more].
- CYTH2 changes the state of ARF1 [PMID 7961749, 8144664, 8945478, 9268368, 9442017, 10212200 and 3 more]; ARF6 [PMID 9417041, 10480924, 10779358, 11226253, 11342560, 11481345 and 18 more].
- CYTH3 changes the state of ARF1 [PMID 8945478, 9442017]; ARF5 [PMID 9442017]; ARF6 [PMID 9417041, 10480924, 11226253, 11532961, 12447393, 12920129 and 6 more].
- FYN changes the state of ARFGAP1 [PMID 1708307, 8125934, 8316840, 8903320, 9115251, 9388229 and 14 more]; CALM1, CALM2, CALM3 [PMID 1708307, 8125934, 8316840, 8903320, 9115251, 9398617 and 16 more]; CHN2 [PMID 1708307, 8125934, 8316840, 8903320, 9115251, 9398617 and 15 more]; DAPP1 [PMID 1374684, 1381348, 2466336, 2833705, 7543144, 7624799 and 120 more]; HRAS [PMID 1371879, 1377053, 1379346, 1569084, 1708307, 1721591 and 143 more]; KRAS [PMID 1371879, 1377053, 1569084, 1708307, 1721591, 1898771 and 121 more]; NFATC2 [PMID 1708307, 8125934, 8316840, 8903320, 9115251, 9398617 and 14 more]; NRAS [PMID 1371879, 1377053, 1379346, 1569084, 1708307, 1721591 and 127 more]; PRKCA [PMID 1334462, 1708307, 2196173, 8125934, 8316840, 8319594 and 26 more]; PRKCB [PMID 1334462, 1708307, 2196173, 8125934, 8316840, 8319594 and 20 more]; PRKCD [PMID 1334462, 1708307, 2196173, 7499357, 7935392, 8125934 and 35 more]; PRKCE [PMID 1334462, 1708307, 2196173, 7737351, 8125934, 8316840 and 25 more]; PRKCG [PMID 1708307, 8125934, 8316840, 8319594, 8903320, 9115251 and 16 more]; PRKCH [PMID 1708307, 8125934, 8316840, 8319594, 8903320, 9115251 and 14 more]; PRKCQ [PMID 1334462, 1708307, 2196173, 3919143, 8125934, 8316840 and 27 more]; PRRT2 [PMID 1708307, 8125934, 8316840, 8903320, 9115251, 9398617 and 15 more]; RAC1 [PMID 1374684, 1381348, 2466336, 2833705, 7479768, 7543144 and 293 more]; RASGRP1 [PMID 1334462, 1708307, 2196173, 8125934, 8316840, 8903320 and 21 more]; RASGRP2 [PMID 1334462, 1708307, 2196173, 8125934, 8316840, 8903320 and 21 more]; RRAS [PMID 1708307, 7997267, 8125934, 8316840, 8903320, 9032297 and 28 more]; TRPC3 [PMID 1334462, 1708307, 2196173, 8125934, 8316840, 8903320 and 19 more].
- GAB1 changes the state of ABI1 [PMID 1374684, 1381348, 1652056, 2466336, 2833705, 7543144 and 163 more]; ABI2, WASF1 [PMID 1374684, 1381348, 1652056, 2466336, 2833705, 7543144 and 151 more]; ADAP1 [PMID 1652056, 7982920, 8052307, 9029085, 9307042, 9593664 and 24 more]; AKT1 [PMID 1374684, 1381348, 1652056, 2466336, 2833705, 7543144 and 193 more]; AKT2 [PMID 1374684, 1381348, 1652056, 2466336, 2833705, 7543144 and 149 more]; AKT3 [PMID 1374684, 1381348, 1652056, 2466336, 2833705, 7543144 and 144 more]; APC, ARHGEF4 [PMID 1652056, 7982920, 8052307, 9029085, 9307042, 9593664 and 24 more]; ARAP3 [PMID 1652056, 7982920, 8052307, 9029085, 9307042, 9593664 and 24 more]; ARF6 [PMID 1652056, 7982920, 8052307, 9029085, 9307042, 9593664 and 27 more]; BRK1, CYFIP2, NCKAP1, WASF2 [PMID 1374684, 1381348, 1652056, 2466336, 2833705, 7543144 and 159 more]; BTK [PMID 1374684, 1381348, 1652056, 2466336, 2833705, 7543144 and 159 more]; CYTH1 [PMID 1652056, 7982920, 8052307, 9029085, 9072969, 9307042 and 25 more]; CYTH2 [PMID 1652056, 7982920, 8052307, 9029085, 9072969, 9307042 and 27 more]; CYTH3 [PMID 1652056, 7982920, 8052307, 9029085, 9072969, 9307042 and 28 more]; DOK1 [PMID 1652056, 7982920, 8052307, 9029085, 9307042, 9593664 and 25 more]; EPS8 [PMID 1652056, 7982920, 8052307, 9029085, 9307042, 9593664 and 29 more]; GSN [PMID 1652056, 7982920, 8052307, 8744948, 9029085, 9307042 and 24 more]; HRAS [PMID 1549362, 1652056, 2116237, 2121370, 2833817, 7637787 and 55 more]; ITK [PMID 1374684, 1381348, 1652056, 2466336, 2833705, 7543144 and 147 more]; MTOR [PMID 1652056, 7982920, 8052307, 9029085, 9307042, 9593664 and 27 more]; PDPK1 [PMID 1374684, 1381348, 1652056, 2466336, 2833705, 7543144 and 147 more]; PIK3CA [PMID 1375946, 1381348, 1652056, 1718989, 7499247, 7513258 and 70 more]; RAC1 [PMID 1374684, 1381348, 1652056, 2466336, 2833705, 7479768 and 354 more]; SGK1 [PMID 1652056, 7982920, 8052307, 9029085, 9307042, 9593664 and 25 more]; SOS1 [PMID 1374684, 1381348, 1652056, 2466336, 2833705, 7543144 and 167 more]; VAV2 [PMID 1374684, 1381348, 1652056, 2466336, 2833705, 7543144 and 155 more].
- GRAP2 changes the state of ABI1 [PMID 1374684, 1381348, 1652056, 2466336, 2833705, 7543144 and 163 more]; ABI2, WASF1 [PMID 1374684, 1381348, 1652056, 2466336, 2833705, 7543144 and 151 more]; ADAP1 [PMID 1652056, 7982920, 8052307, 9029085, 9307042, 9593664 and 24 more]; AKT1 [PMID 1374684, 1381348, 1652056, 2466336, 2833705, 7543144 and 183 more]; AKT2 [PMID 1374684, 1381348, 1652056, 2466336, 2833705, 7543144 and 149 more]; AKT3 [PMID 1374684, 1381348, 1652056, 2466336, 2833705, 7543144 and 144 more]; APC, ARHGEF4 [PMID 1652056, 7982920, 8052307, 9029085, 9307042, 9593664 and 24 more]; ARAP3 [PMID 1652056, 7982920, 8052307, 9029085, 9307042, 9593664 and 24 more]; ARF6 [PMID 1652056, 7982920, 8052307, 9029085, 9307042, 9593664 and 27 more]; ARFGAP1 [PMID 1708307, 8125934, 8316840, 8903320, 9115251, 9388229 and 14 more]; BRK1, CYFIP2, NCKAP1, WASF2 [PMID 1374684, 1381348, 1652056, 2466336, 2833705, 7543144 and 159 more]; BTK [PMID 1374684, 1381348, 1652056, 2466336, 2833705, 7518558 and 157 more]; CALM1, CALM2, CALM3 [PMID 1708307, 8125934, 8316840, 8903320, 9115251, 9398617 and 16 more]; CHN2 [PMID 1708307, 8125934, 8316840, 8903320, 9115251, 9398617 and 14 more]; CYTH1 [PMID 1652056, 7982920, 8052307, 9029085, 9072969, 9307042 and 25 more]; CYTH2 [PMID 1652056, 7982920, 8052307, 9029085, 9072969, 9307042 and 27 more]; CYTH3 [PMID 1652056, 7982920, 8052307, 9029085, 9072969, 9307042 and 28 more]; DOK1 [PMID 1652056, 7982920, 8052307, 9029085, 9307042, 9593664 and 25 more]; EPS8 [PMID 1652056, 7982920, 8052307, 9029085, 9307042, 9593664 and 29 more]; GAB1 [PMID 1374684, 1381348, 1652056, 2466336, 2833705, 7543144 and 147 more]; GSN [PMID 1652056, 7982920, 8052307, 8744948, 9029085, 9307042 and 24 more]; HRAS [PMID 1379346, 1549362, 1652056, 1708307, 2116237, 2121370 and 106 more]; ITK [PMID 1652056, 7518558, 7982920, 8052307, 8629002, 8630736 and 29 more]; KRAS [PMID 1708307, 8125934, 8316840, 8903320, 9115251, 9398617 and 16 more]; MTOR [PMID 1652056, 7982920, 8052307, 9029085, 9307042, 9593664 and 27 more]; NFATC2 [PMID 1708307, 8125934, 8316840, 8903320, 9115251, 9398617 and 14 more]; NRAS [PMID 1379346, 1708307, 8125934, 8316840, 8903320, 9115251 and 24 more]; PDPK1 [PMID 1374684, 1381348, 1652056, 2466336, 2833705, 7543144 and 146 more]; PIK3CA [PMID 1652056, 7982920, 8052307, 9029085, 9307042, 9593664 and 23 more]; PRKCA [PMID 1334462, 1708307, 2196173, 7612269, 8034732, 8125934 and 31 more].
- GRAP2 changes the state of PRKCB [PMID 1334462, 1708307, 2196173, 7612269, 8034732, 8125934 and 25 more]; PRKCD [PMID 1334462, 1708307, 2196173, 7499357, 7612269, 7935392 and 39 more]; PRKCE [PMID 1334462, 1708307, 2196173, 7612269, 7737351, 8034732 and 30 more]; PRKCG [PMID 1708307, 8125934, 8316840, 8319594, 8903320, 9115251 and 16 more]; PRKCH [PMID 1708307, 8125934, 8316840, 8319594, 8903320, 9115251 and 14 more]; PRKCQ [PMID 1334462, 1708307, 2196173, 3919143, 7612269, 8034732 and 32 more]; PRRT2 [PMID 1708307, 8125934, 8316840, 8903320, 9115251, 9398617 and 15 more]; RAC1 [PMID 1374684, 1381348, 1652056, 2466336, 2833705, 7543144 and 210 more]; RASGRP1 [PMID 1334462, 1708307, 2196173, 7612269, 8034732, 8125934 and 26 more]; RASGRP2 [PMID 1334462, 1708307, 2196173, 7612269, 8034732, 8125934 and 26 more]; RRAS [PMID 1708307, 8125934, 8316840, 8903320, 9115251, 9228027 and 22 more]; SGK1 [PMID 1652056, 7982920, 8052307, 9029085, 9307042, 9593664 and 25 more]; SOS1 [PMID 1374684, 1381348, 1652056, 2466336, 2833705, 7543144 and 156 more]; TRPC3 [PMID 1334462, 1708307, 2196173, 7612269, 8034732, 8125934 and 24 more]; VAV2 [PMID 1374684, 1381348, 1652056, 2466336, 2833705, 7543144 and 145 more].
- HCK changes the state of ARFGAP1 [PMID 1708307, 8125934, 8316840, 8903320, 9115251, 9388229 and 14 more]; CALM1, CALM2, CALM3 [PMID 1708307, 8125934, 8316840, 8903320, 9115251, 9398617 and 16 more]; CHN2 [PMID 1708307, 8125934, 8316840, 8903320, 9115251, 9398617 and 14 more]; DAPP1 [PMID 1374684, 1381348, 2466336, 2833705, 7543144, 7624799 and 120 more]; HRAS [PMID 1379346, 1708307, 7637786, 7684828, 7828890, 8125934 and 44 more]; KRAS [PMID 1708307, 8125934, 8316840, 8903320, 9115251, 9398617 and 22 more]; NFATC2 [PMID 1708307, 8125934, 8316840, 8903320, 9115251, 9398617 and 14 more]; NRAS [PMID 1379346, 1708307, 8125934, 8316840, 8903320, 9115251 and 24 more]; PRKCA [PMID 1334462, 1708307, 2196173, 8125934, 8316840, 8319594 and 26 more]; PRKCB [PMID 1334462, 1708307, 2196173, 8125934, 8316840, 8319594 and 20 more]; PRKCD [PMID 1334462, 1708307, 2196173, 7499357, 7935392, 8125934 and 35 more]; PRKCE [PMID 1334462, 1708307, 2196173, 7737351, 8125934, 8316840 and 25 more]; PRKCG [PMID 1708307, 8125934, 8316840, 8319594, 8903320, 9115251 and 16 more]; PRKCH [PMID 1708307, 8125934, 8316840, 8319594, 8903320, 9115251 and 14 more]; PRKCQ [PMID 1334462, 1708307, 2196173, 3919143, 8125934, 8316840 and 27 more]; PRRT2 [PMID 1708307, 8125934, 8316840, 8903320, 9115251, 9398617 and 15 more]; RASGRP1 [PMID 1334462, 1708307, 2196173, 8125934, 8316840, 8903320 and 21 more]; RASGRP2 [PMID 1334462, 1708307, 2196173, 8125934, 8316840, 8903320 and 21 more]; RRAS [PMID 1708307, 8125934, 8316840, 8903320, 9115251, 9228027 and 22 more]; TRPC3 [PMID 1334462, 1708307, 2196173, 8125934, 8316840, 8903320 and 19 more].
- HRAS changes the state of ABI1 [PMID 1652056, 7982920, 8052307, 9029085, 9307042, 9593664 and 38 more]; ABI2, WASF1 [PMID 1652056, 7982920, 8052307, 9029085, 9307042, 9593664 and 25 more]; ADAP1 [PMID 1652056, 7982920, 8052307, 9029085, 9307042, 9593664 and 24 more]; AKT1 [PMID 1652056, 7637810, 7982920, 8052307, 8524413, 8617294 and 63 more]; AKT2, AKT3 [PMID 1652056, 7982920, 8052307, 9029085, 9307042, 9512493 and 24 more]; APC, ARHGEF4 [PMID 1652056, 7982920, 8052307, 9029085, 9307042, 9593664 and 24 more]; ARAP3 [PMID 1652056, 7982920, 8052307, 9029085, 9307042, 9593664 and 24 more]; ARF6 [PMID 1652056, 7982920, 8052307, 9029085, 9307042, 9593664 and 27 more]; BRK1, CYFIP2, NCKAP1 [PMID 1652056, 7982920, 8052307, 9029085, 9307042, 9593664 and 35 more]; BTK, ITK [PMID 1652056, 7982920, 8052307, 9029085, 9307042, 9326591 and 24 more]; CYTH1 [PMID 1652056, 7982920, 8052307, 9029085, 9072969, 9307042 and 25 more]; CYTH2 [PMID 1652056, 7982920, 8052307, 9029085, 9072969, 9307042 and 27 more]; CYTH3 [PMID 1652056, 7982920, 8052307, 9029085, 9072969, 9307042 and 28 more]; DOK1 [PMID 1652056, 7982920, 8052307, 9029085, 9307042, 9593664 and 25 more]; EPS8, SOS1 [PMID 1652056, 7982920, 8052307, 9029085, 9307042, 9593664 and 29 more]; GAB1 [PMID 1652056, 7982920, 8052307, 9029085, 9307042, 9593664 and 28 more]; GSN [PMID 1652056, 7982920, 8052307, 8744948, 9029085, 9307042 and 24 more]; MTOR [PMID 1652056, 7982920, 8052307, 9029085, 9307042, 9593664 and 27 more]; PDPK1 [PMID 1652056, 7982920, 8052307, 9029085, 9307042, 9593664 and 25 more]; PIK3CA [PMID 1375946, 1381348, 1652056, 1718989, 7499247, 7513258 and 55 more]; RAC1 [PMID 1652056, 7627555, 7982920, 8052307, 9029085, 9307042 and 67 more]; SGK1 [PMID 1652056, 7982920, 8052307, 9029085, 9307042, 9593664 and 25 more]; VAV2 [PMID 1652056, 7982920, 8052307, 9029085, 9307042, 9438848 and 25 more]; WASF2 [PMID 1652056, 7982920, 8052307, 9029085, 9307042, 9593664 and 34 more].
- HSP90AA1 changes the state of RHOA [PMID 1374684, 1381348, 2466336, 2833705, 7543144, 7624799 and 141 more].
- ITK changes the state of ARFGAP1 [PMID 1708307, 8125934, 8316840, 8903320, 9115251, 9388229 and 14 more]; CALM1, CALM2, CALM3 [PMID 1708307, 8125934, 8316840, 8903320, 9115251, 9398617 and 16 more]; CHN2 [PMID 1708307, 8125934, 8316840, 8903320, 9115251, 9398617 and 14 more]; HRAS [PMID 1379346, 1708307, 7637786, 7684828, 7828890, 8125934 and 44 more]; KRAS [PMID 1708307, 8125934, 8316840, 8903320, 9115251, 9398617 and 16 more]; NFATC2 [PMID 1708307, 8125934, 8316840, 8903320, 9115251, 9398617 and 14 more]; NRAS [PMID 1379346, 1708307, 8125934, 8316840, 8903320, 9115251 and 24 more]; PRKCA [PMID 1708307, 7612269, 8034732, 8125934, 8316840, 8319594 and 28 more]; PRKCB [PMID 1708307, 7612269, 8034732, 8125934, 8316840, 8319594 and 22 more]; PRKCD [PMID 1708307, 7499357, 7612269, 7935392, 8034732, 8125934 and 36 more]; PRKCE [PMID 1708307, 7612269, 7737351, 8034732, 8125934, 8316840 and 27 more]; PRKCG [PMID 1708307, 8125934, 8316840, 8319594, 8903320, 9115251 and 16 more]; PRKCH [PMID 1708307, 8125934, 8316840, 8319594, 8903320, 9115251 and 14 more]; PRKCQ [PMID 1708307, 3919143, 7612269, 8034732, 8125934, 8316840 and 29 more]; PRRT2 [PMID 1708307, 8125934, 8316840, 8903320, 9115251, 9398617 and 15 more]; RASGRP1 [PMID 1708307, 7612269, 8034732, 8125934, 8316840, 8903320 and 23 more]; RASGRP2 [PMID 1708307, 7612269, 8034732, 8125934, 8316840, 8903320 and 23 more]; RRAS [PMID 1708307, 8125934, 8316840, 8903320, 9115251, 9228027 and 22 more]; TRPC3 [PMID 1708307, 7612269, 8034732, 8125934, 8316840, 8903320 and 21 more].
- Each of KIRREL1, NPHS1, NPHS2 changes the state of ARFGAP1 [PMID 1708307, 8125934, 8316840, 8903320, 9115251, 9388229 and 14 more]; CALM1, CALM2, CALM3 [PMID 1708307, 8125934, 8316840, 8903320, 9115251, 9398617 and 16 more]; CHN2 [PMID 1708307, 8125934, 8316840, 8903320, 9115251, 9398617 and 14 more]; HRAS [PMID 1379346, 1708307, 7637786, 7684828, 7828890, 8125934 and 44 more]; KRAS [PMID 1708307, 8125934, 8316840, 8903320, 9115251, 9398617 and 16 more]; NFATC2 [PMID 1708307, 8125934, 8316840, 8903320, 9115251, 9398617 and 14 more]; NRAS [PMID 1379346, 1708307, 8125934, 8316840, 8903320, 9115251 and 24 more]; PRKCA [PMID 1708307, 8125934, 8316840, 8319594, 8486706, 8903320 and 22 more]; PRKCB, PRKCG [PMID 1708307, 8125934, 8316840, 8319594, 8903320, 9115251 and 16 more]; PRKCD [PMID 1708307, 7935392, 8125934, 8316840, 8319594, 8903320 and 20 more]; PRKCE [PMID 1708307, 7737351, 8125934, 8316840, 8319594, 8486706 and 20 more]; PRKCH [PMID 1708307, 8125934, 8316840, 8319594, 8903320, 9115251 and 14 more]; PRKCQ [PMID 1708307, 3919143, 8125934, 8316840, 8319594, 8903320 and 20 more]; PRRT2 [PMID 1708307, 8125934, 8316840, 8903320, 9115251, 9398617 and 15 more]; RASGRP1 [PMID 1708307, 8125934, 8316840, 8903320, 9115251, 9398617 and 15 more]; RASGRP2 [PMID 1708307, 8125934, 8316840, 8903320, 9115251, 9398617 and 15 more]; RRAS [PMID 1708307, 8125934, 8316840, 8903320, 9115251, 9228027 and 22 more]; TRPC3 [PMID 1708307, 8125934, 8316840, 8903320, 9115251, 9398617 and 14 more].
- KRAS changes the state of ABI1 [PMID 1652056, 7982920, 8052307, 9029085, 9307042, 9593664 and 38 more]; ABI2, WASF1 [PMID 1652056, 7982920, 8052307, 9029085, 9307042, 9593664 and 25 more]; ADAP1 [PMID 1652056, 7982920, 8052307, 9029085, 9307042, 9593664 and 24 more]; AKT1 [PMID 1652056, 7637810, 7982920, 8052307, 8524413, 8617294 and 63 more]; AKT2, AKT3 [PMID 1652056, 7982920, 8052307, 9029085, 9307042, 9512493 and 24 more]; APC, ARHGEF4 [PMID 1652056, 7982920, 8052307, 9029085, 9307042, 9593664 and 24 more]; ARAP3 [PMID 1652056, 7982920, 8052307, 9029085, 9307042, 9593664 and 24 more]; ARF6 [PMID 1652056, 7982920, 8052307, 9029085, 9307042, 9593664 and 27 more]; BRK1, CYFIP2, NCKAP1 [PMID 1652056, 7982920, 8052307, 9029085, 9307042, 9593664 and 35 more]; BTK, ITK [PMID 1652056, 7982920, 8052307, 9029085, 9307042, 9326591 and 24 more]; CYTH1 [PMID 1652056, 7982920, 8052307, 9029085, 9072969, 9307042 and 25 more]; CYTH2 [PMID 1652056, 7982920, 8052307, 9029085, 9072969, 9307042 and 27 more]; CYTH3 [PMID 1652056, 7982920, 8052307, 9029085, 9072969, 9307042 and 28 more]; DOK1 [PMID 1652056, 7982920, 8052307, 9029085, 9307042, 9593664 and 25 more]; EPS8, SOS1 [PMID 1652056, 7982920, 8052307, 9029085, 9307042, 9593664 and 29 more]; GAB1 [PMID 1652056, 7982920, 8052307, 9029085, 9307042, 9593664 and 28 more]; GSN [PMID 1652056, 7982920, 8052307, 8744948, 9029085, 9307042 and 24 more]; HRAS [PMID 1549362, 1652056, 2116237, 2121370, 2833817, 7637787 and 55 more]; MTOR [PMID 1652056, 7982920, 8052307, 9029085, 9307042, 9593664 and 28 more]; PDPK1 [PMID 1652056, 7982920, 8052307, 9029085, 9307042, 9593664 and 25 more]; PIK3CA [PMID 1652056, 7982920, 8052307, 9029085, 9307042, 9593664 and 23 more]; RAC1 [PMID 1652056, 7627555, 7982920, 8052307, 9029085, 9307042 and 67 more]; SGK1 [PMID 1652056, 7982920, 8052307, 9029085, 9307042, 9593664 and 25 more]; VAV2 [PMID 1652056, 7982920, 8052307, 9029085, 9307042, 9438848 and 25 more]; WASF2 [PMID 1652056, 7982920, 8052307, 9029085, 9307042, 9593664 and 34 more].
- LAT changes the state of ABI1 [PMID 1652056, 7982920, 8052307, 9029085, 9307042, 9593664 and 38 more]; ABI2, WASF1 [PMID 1652056, 7982920, 8052307, 9029085, 9307042, 9593664 and 25 more]; ADAP1 [PMID 1652056, 7982920, 8052307, 9029085, 9307042, 9593664 and 24 more]; AKT1 [PMID 1652056, 7637810, 7982920, 8052307, 8524413, 8617294 and 63 more]; AKT2, AKT3 [PMID 1652056, 7982920, 8052307, 9029085, 9307042, 9512493 and 24 more]; APC, ARHGEF4 [PMID 1652056, 7982920, 8052307, 9029085, 9307042, 9593664 and 24 more]; ARAP3 [PMID 1652056, 7982920, 8052307, 9029085, 9307042, 9593664 and 24 more]; ARF6 [PMID 1652056, 7982920, 8052307, 9029085, 9307042, 9593664 and 27 more]; ARFGAP1 [PMID 1708307, 8125934, 8316840, 8903320, 9115251, 9388229 and 15 more]; BRK1, CYFIP2, NCKAP1 [PMID 1652056, 7982920, 8052307, 9029085, 9307042, 9593664 and 35 more]; BTK, ITK [PMID 1652056, 7518558, 7982920, 8052307, 8629002, 8630736 and 29 more]; CALM1, CALM2, CALM3 [PMID 1708307, 8125934, 8316840, 8903320, 9115251, 9398617 and 17 more]; CHN2 [PMID 1708307, 8125934, 8316840, 8903320, 9115251, 9398617 and 15 more]; CYTH1 [PMID 1652056, 7982920, 8052307, 9029085, 9072969, 9307042 and 25 more]; CYTH2 [PMID 1652056, 7982920, 8052307, 9029085, 9072969, 9307042 and 27 more]; CYTH3 [PMID 1652056, 7982920, 8052307, 9029085, 9072969, 9307042 and 28 more]; DOK1 [PMID 1652056, 7982920, 8052307, 9029085, 9307042, 9593664 and 25 more]; EPS8, SOS1 [PMID 1652056, 7982920, 8052307, 9029085, 9307042, 9593664 and 29 more]; GAB1 [PMID 1652056, 7982920, 8052307, 9029085, 9307042, 9593664 and 28 more]; GSN [PMID 1652056, 7982920, 8052307, 8744948, 9029085, 9307042 and 24 more]; HRAS [PMID 1371879, 1377053, 1379346, 1549362, 1569084, 1652056 and 202 more]; KRAS [PMID 1371879, 1377053, 1569084, 1708307, 1721591, 1898771 and 118 more]; MTOR [PMID 1652056, 7982920, 8052307, 9029085, 9307042, 9593664 and 27 more]; NFATC2 [PMID 1708307, 8125934, 8316840, 8903320, 9115251, 9398617 and 15 more]; NRAS [PMID 1371879, 1377053, 1379346, 1569084, 1708307, 1721591 and 126 more]; PDPK1 [PMID 1652056, 7982920, 8052307, 9029085, 9307042, 9593664 and 25 more]; PIK3CA [PMID 1652056, 7982920, 8052307, 9029085, 9307042, 9593664 and 23 more]; PRKCA [PMID 1708307, 7612269, 8034732, 8125934, 8316840, 8319594 and 29 more]; PRKCB [PMID 1708307, 7612269, 8034732, 8125934, 8316840, 8319594 and 23 more]; PRKCD [PMID 1708307, 7499357, 7612269, 7935392, 8034732, 8125934 and 37 more].
- Each of LAT, LCP2 changes the state of PRKCE [PMID 1708307, 7612269, 7737351, 8034732, 8125934, 8316840 and 28 more]; PRKCG [PMID 1708307, 8125934, 8316840, 8319594, 8903320, 9115251 and 17 more]; PRKCH [PMID 1708307, 8125934, 8316840, 8319594, 8903320, 9115251 and 15 more]; PRKCQ [PMID 1708307, 3919143, 7612269, 8034732, 8125934, 8316840 and 30 more]; PRRT2 [PMID 1708307, 8125934, 8316840, 8903320, 9115251, 9398617 and 16 more]; RAC1 [PMID 1652056, 7627555, 7982920, 8052307, 8990121, 9029085 and 84 more]; RASGRP1 [PMID 1708307, 7612269, 8034732, 8125934, 8316840, 8903320 and 24 more]; RASGRP2 [PMID 1708307, 7612269, 8034732, 8125934, 8316840, 8903320 and 24 more]; RRAS [PMID 1708307, 8125934, 8316840, 8903320, 9115251, 9228027 and 23 more]; SGK1 [PMID 1652056, 7982920, 8052307, 9029085, 9307042, 9593664 and 25 more]; TRPC3 [PMID 1708307, 7612269, 8034732, 8125934, 8316840, 8903320 and 22 more]; VAV2 [PMID 1652056, 7982920, 8052307, 9029085, 9307042, 9438848 and 25 more]; WASF2 [PMID 1652056, 7982920, 8052307, 9029085, 9307042, 9593664 and 34 more].

Genes (91): ABI1, ABI2, ADAP1, AKT1, AKT2, AKT3, APC, ARAP3, ARF1, ARF5, ARF6, ARFGAP1, ARHGEF4, BLK, BLNK, BRK1, BTK, CALM1, CALM2, CALM3, CBL, CHN2, CYFIP2, CYTH1, CYTH2, CYTH3, DAPP1, DOK1, EPS8, FGR, FOXO3, FYN, GAB1, GRAP2, GSN, HCK, HRAS, HSP90AA1, ITK, KIRREL1, KRAS, LAT, LCK, LCP2, LYN, MTOR, NCKAP1, NFATC2, NPHS1, NPHS2, NRAS, PDGFB, PDGFRB, PDPK1, PIK3CA, PIK3CB, PIK3CG, PIK3R1, PIK3R6, PLCB1, PLCB2, PLCB3, PLCG1, PLCG2, PRKCA, PRKCB, PRKCD, PRKCE, PRKCG, PRKCH, PRKCQ, PRRT2, PTEN, PTK2, RAC1, RAP1A, RASGRP1, RASGRP2, RHOA, RRAS, SGK1, SOS1, SRC, SYK, TRPC3, VAV1, VAV2, WASF1, WASF2, YES1, ZAP70
Small molecules (3): 1D-myo-inositol 1,4,5-trisphosphate; Ca ++; sphingosine 1-phosphate

Pathway: Class I PI3K signaling events